Possible Homo sapiens genes, matched automatically to the figure's text: TRADD, MLKL, FADD
Possible Mus musculus genes, matched automatically to the figure's text: Tradd, Mlkl, Fadd

Caption: The classical necroptosis signaling pathway initiated by the combining of TNF ligand and TNF receptor 1. The combination of TNF α and TNF receptor 1 can induce necroptosis, when the caspase-8 activity is inhibited. The binding between RIP1, RIP3 and MLKL induces the phosphorylation of MLKL and subsequent execution of necroptosis. In addition, IFNs also trigger necroptosis independently of RIPK1 via the interferon-induced protein kinase PKR. Toll receptor and DAI can activate RIPK3 independent of RIPK1.
Paper: A narrative review of the role of necroptosis in liver disease: a double-edged sword. Xuehui Li, et al. Ann Transl Med. 2021 Mar;9(5):422. PMC8033311, F1
Pathway figure: Classical necroptosis signaling pathway initiated by the combining of TNF ligand and TNF receptor 1
